Candidate Homo sapiens genes, from OCR of the figure and alias matching: ACD, CR2, ACY1

Caption: The synthesis of fatty acids in archaea is proposed to proceed through essentially the same steps as in FAS I or FAS II mechanisms (see ), but by using CoA instead of the acyl-carrier protein, as in the β-oxidation of fatty acids (see ). Enzymes that catalyze the reduction (HDH and ACD) and dehydratation (ECH) steps are proposed to be the same as those involved in the bacterial β-oxidation pathway, whereas initiation of the cycle and fatty acid chain elongation are proposed to be catalyzed by various paralogs of the archaeal acetyl-CoA C-acetyltransferase. As discussed in the text, the presence of several paralogs of the latter enzyme in many archaeal genomes (denoted here as AACT1 and AACT2) might reflect their specificity towards chains of particular lengths. As an example, enzymes of Aeropyrum pernix K1, proposed to catalyze the respective steps, are indicated by their genome locus tags (GenBank accession no. BA000002).
Paper: Phylogenomic reconstruction of archaeal fatty acid metabolism. Daria V. Dibrova, et al. Environ Microbiol. ;16(4):907-918. PMC4019937, Figure 2
Pathway figure: Phylogenomic reconstruction of archaeal fatty acid metabolism
